Interleukin-2 (IL2) (Interleukin-2, IL2, UniProt P60568)

Organism: Homo sapiens

Function
Produced by T-cells in response to antigenic or mitogenic stimulation, this protein is required for T-cell proliferation and other activities crucial to regulation of the immune response. Can stimulate B-cells, monocytes, lymphokine-activated killer cells, natural killer cells, and glioma cells.

Reactions it takes part in
[TOB complex-SMAD4:SMAD3-Phosphate complex] => Interleukin-2 (IL2) + Interleukin-4 + Interferon gamma